# Dexisometheptene (USAN/INN)
KEGG drug D10922

Properties:
- Formula: C9H19N
- Exact mass: 141.1518
- Mol weight: 141.2539

Efficacy:
- Antimigraine, Vasoconstrictor

Comment:
- Treatment of episodic tension-type headache; migraine
- Chemical structure group: DG02443

Cross-references:
- CAS: 1620401-56-0
- PubChem: 342581779
